Pathway figure: STAT3-mediated osteogenesis and osteoclastogenesis in osteoporosis
Paper: STAT3-mediated osteogenesis and osteoclastogenesis in osteoporosis. Xiaoli Hou, et al. Cell Commun Signal. 2022;20:112. PMC9310501, F4
Candidate Homo sapiens genes, from OCR of the figure and alias matching: MIR9718, PIAS3, LIF, STAT3, 100187907, OSCAR, MMP9

Caption: Jak2/STAT3 signal network regulates osteoclastic differentiation. JAK/STAT3 signaling pathway mediated network in regulating osteoclastic differentiation of BMMs with either some members of interleukins or other agents, marked with event-specific colored line or arrows. Those delineated in a rectangle with dotted line indicate functional similarity. Ending with red bars indicate inhibition or downregulation, arrows indicate positive stimulation or upregulation
